Compound: Neomycin B
KEGG compound C01737
Also called: Fradiomycin B; Framycetin

[Properties]
- Formula: C23H46N6O13
- Exact mass: 614.3123
- Mol weight: 614.64

[Reactions]
- Neomycin C <=> Neomycin B (R08904, EC 5.1.3.-)

[Pathways]
- Neomycin, kanamycin and gentamicin biosynthesis (map00524)
- Biosynthesis of secondary metabolites (map01110)

[Classification]
- Compounds with biological roles > Antibiotics > Aminoglycosides > 2-Deoxystreptamines
- Secondary metabolites in pathway maps [br08011.html] > Biosynthetic pathways and modules of secondary metabolites

[Comment]
- Component of Neomycin
- Same as: D05140

[Cross-references]
- CAS: 119-04-0
- PubChem: 4872
- ChEBI: 7508
- PDB-CCD: NMY[PDBj]
- J-GLOBAL: J4.458J
